Regulon: CsoR regulon
Species: Bacillus pumilus SAFR-032
Database: RegPrecise 3
Biological process: Copper resistance
Effector: Copper ion, (Cu+)
Regulator family: CsoR
Regulator locus tag: BPUM_3023
Regulog: CsoR - Bacillales
Regulator type: Transcription factor
Regulation mode: repressor
Size: 2 genes in 2 operons
Method: comparative genomics reconstruction; positions are relative to the first gene's start codon

Regulated operons:
Operon copA
  Site: ATACCCCCATGGTGTAT at -34 (score 5.6)
  copA (BPUM_3021): Copper-translocating P-type ATPase (EC 3.6.3.4)
Operon copZ
  Site: ATACCCTACTAGGGTAT at -55 (score 5.9)
  copZ (BPUM_3022): Copper insertion chaperone and transporter component
